Pathway figure: Pyroptosis in inflammation-related respiratory disease
Paper: Pyroptosis in inflammation-related respiratory disease. Yuanyu Feng, et al. J Physiol Biochem. 2022;78(4):721-737. PMC9684248, F6
Candidate Homo sapiens genes, from OCR of the figure and alias matching: TLR4, NLRP3, TLR2, NLRP1, CTD, GSDMD
Candidate Mus musculus genes, from OCR of the figure and alias matching: Tlr4, Nlrp3, Tlr2, Gsdmd

Caption: Pyroptosis in ALI and silicosis. Exposure to LPS, which is an important component of bacteria, is a common cause of ALI. LPS binds to TLR4 and activates the NLRP3 inflammasome. Meanwhile, LPS activates the p38 MAPK pathway via the TLR2/NF-κB signaling pathway, which results in the activation of the NLRP3 inflammasome. The activated NLRP3 inflammasome excites caspase-1, and active caspase-1 sequentially cleaves GSDMD. Finally, GSDMD-dependent pyroptosis of AMs occurs, which leads to consistent excessive alveolar inflammation and diffuse alveolar edema. Additionally, the lethal toxin-activated NLRP1 inflammasome induces pyroptosis of AMs, contributing to the development of ALI. Furthermore, pyroptosis of AMs aggravates ALI by releasing caspase-1-dependent PyrBDs, which trigger the vascular interstitial edema and neutrophil recruitment. In addition, LPS circulating in the blood triggers pyroptosis of pulmonary endothelial cells via activating the caspase-4/11/GSDMD pathway. Inhaled silica activates the NLRP3 inflammasome, which is dependent or independent of ROS. Activated NLRP3 inflammasome processes caspase-1 which cleaves GSDMD. Additionally, silica activates caspase-4/11, which leads to the release of GSDMD-NTD. Consequently, GSDMD-mediated pyroptosis occurs in AMs and results in chronic inflammation and pulmonary fibrosis. Note: ALI, acute lung injury; LPS, lipopolysaccharide; GSDMD, gasdermin D; AMs, alveolar macrophages; MAPK, mitogen-activated protein kinase; NF-κB, nuclear factor kappa-B; PyrBDs, pyroptotic bodies
